Heparin
Coturnix coturnix, Comparative Toxicogenomics Database, MeSH D006493

Interactions in context:
- SULF1 protein results in increased chemical synthesis of Heparin (PMID 15051888)
